Reaction: 3-oxo-(15Z)-tetracosenoyl-CoA (MNXM145943) + H(+) (MNXM1) + NADPH (MNXM738702) = (3R)-hydroxy-(15Z)-tetracosenoyl-CoA (MNXM145997) + NADP(+) (MNXM5)
Mass and charge balanced.

The same reaction in each source database:
- MetaCyc: (3R,15Z)-3-hydroxytetracos-15-enoyl-CoA + NADP+ <= (15Z)-3-oxotetracos-15-enoyl-CoA + NADPH + H+
- Rhea: 3-oxo-(15Z)-tetracosenoyl-CoA + NADPH + H(+) = (3R)-hydroxy-(15Z)-tetracosenoyl-CoA + NADP(+)

Names: very-long-chain 3-oxoacyl-CoA reductase
EC numbers: 1.1.1.330 (very-long-chain 3-oxoacyl-CoA reductase)
Source identifiers: MetaCyc RXN-20376, Rhea 39267
MetaNetX MNXR167596
